Possible Homo sapiens genes, matched automatically to the figure's text: CTTN, TWIST2, CASQ1, CSH2, MYOZ1, CLSTN2, ATAD1, ERF, ETF1

Caption: The role of peptides in gametes development. (A) Signaling pathway of peptides during the pollen development. (B) Signaling pathway of peptides in MMC formation, MMC, megaspore mother cell
Paper: Peptides in plant reproduction—small yet powerful. Chun-Lin Yan, et al. Front Plant Sci. 2025;16(NA). PMC11891196, F1
Pathway figure: Peptides in gametes development
